MNXR106004: Major Facilitator(MFS)

Reaction: 2-oxoglutarate [side 1] + formate [side 2] = 2-oxoglutarate [side 2] + formate [side 1]
Mass and charge balanced. Transport between compartments.
EC numbers: 2.A.1.13.1

The same reaction in each source database:
- BiGG r2102 (Major Facilitator(MFS)): 2-Oxoglutarate [cytosol] + Formate [extracellular] = Formate [cytosol] + 2-Oxoglutarate [extracellular]
- VMH r2102: 2-Oxoglutarate [extracellular] + Formate [cytosol] => 2-Oxoglutarate [cytosol] + Formate [extracellular]
